OptFlux repository model iCM925: Arginine and proline metabolism /// Atrazine degradation
Organism: an organism that the file does not name
1 reaction and 2 genes.

1. Allophanate hydrolase (ALPHNH), EC 3.5.1.54
   allphn + 3 h + h2o → 2 co2 + 2 nh4  (cytoplasm)
   Genes: Cbei_2756 or Cbei_2757

Genes: Cbei_2756, Cbei_2757